Type: peptide

Targets:
OT receptor [OXTR] (antagonist; pKi 9.0; human; PMID 11337500)
V1A receptor [AVPR1A] (antagonist; pKi 8.9; human; PMID 11337500)
V1B receptor [AVPR1B] (antagonist; pKi 5.2; human; PMID 11337500)
V2 receptor [AVPR2] (antagonist; pKi 6.7; human; PMID 11337500)

Ligand: d(CH2)5[Tyr(Me)2,Thr4,Phe(3I,4N3)-NH29]OVT